Tyrosine metabolism in Homo sapiens
Subsystem of Recon3D, a genome-scale metabolic model of Homo sapiens. It holds 93 reactions and 54 genes.

- H+ + NADPH + O2 => Hydrogen peroxide + NADP+ in the cytosol. Hydrogen peroxide synthesis (NADPH dependent) (EC 1.6.3.1), encoded by DUOX1 or DUOX2 or DUOX1.
- O2 + 2 L-Tyrosine => 2 3,4-Dihydroxy-L-phenylalanine in the cytosol. Tyrosine:dopa oxidase (EC 1.14.18.1), encoded by TYR.
- 3,4-Dihydroxy-L-phenylalanine + S-Adenosyl-L-methionine => 3-O-methyldopa + S-Adenosyl-L-homocysteine + H+ in the cytosol. Catechol O-Methyltransferase, no gene assigned.
- 3-O-methyldopa + 2-Oxoglutarate <=> L-Glutamate + Vanilpyruvic Acid in the cytosol. Formation of Vanilpyruvic Acid from Vanilalanine, encoded by GPT or GPT2.
- 2-Oxoglutarate + L-Tyrosine <=> 3-(4-Hydroxyphenyl)pyruvate + L-Glutamate in the cytosol. Tyrosine transaminase (EC 2.6.1.57, 2.6.1.5, 2.6.1.9, 2.6.1.1), encoded by GOT1 or TAT.
- 3-(4-Hydroxyphenyl)pyruvate + O2 => CO2 + Homogentisate in the cytosol. 4 Hydroxyphenylpyruvateoxygen oxidoreductase (EC 1.13.11.27), encoded by HPD.
- Homogentisate + NADPH + O2 => Gentisate aldehyde + CO2 + H2O + NADP+ in the cytosol. HMR 4702, no gene assigned.
- Homogentisate + O2 => 4 Maleylacetoacetate + H+ in the cytosol. Homogentisateoxygen 1 2 oxidoreductase  decyclizing (EC 1.13.11.5), encoded by HGD.
- 4 Maleylacetoacetate => 4 Fumarylacetoacetate in the cytosol. Maleylacetoacetate isomerase (EC 5.2.1.2), encoded by GSTZ1 or GSTZ1 or GSTZ1.
- 4 Fumarylacetoacetate + H2O => Acetoacetate + Fumarate + H+ in the cytosol. Fumarylacetoacetase (EC 3.7.1.2), encoded by FAH.
- 4 Fumarylacetoacetate + H+ + NADH => NAD+ + Succinyl-Acetoacetate in the cytosol. Alternative Route for Formation of Succinylacetone, from Fumarylacetoacetate, no gene assigned.
- H+ + Succinyl-Acetoacetate => CO2 + Succinylacetone in the cytosol. Alternative Route for Formation of Succinylacetone, from Succinyl-Acetoacetate, no gene assigned.
- 4 Maleylacetoacetate + H+ + NADH => NAD+ + Succinyl-Acetoacetate in the cytosol. Alternative Route for Formation of Succinylacetone, from Maleylacetoacetate, no gene assigned.
- H+ + NADH + Vanilpyruvic Acid <=> NAD+ + Vanil-Lactate in the cytosol. Formation of Vanil-Lactate, no gene assigned.
- 3,4-Dihydroxy-L-phenylalanine + H+ => CO2 + Dopamine in the cytosol. 3-Hydroxy-L-tyrosine carboxy-lyase (EC 4.1.1.28), encoded by DDC.
- Dopamine + H2O + O2 => 3,4-Dihydroxyphenylacetaldehyde + Hydrogen peroxide + Ammonium in the cytosol. 4-(2-Aminoethyl)-1,2-benzenediol:oxygen oxidoreductase(deaminating)(flavin-containing) (EC 1.4.3.4, 1.4.9.2, 1.4.3.21, 1.4.99.4), encoded by MAOB or AOC3 or AOC1 or AOC2 or AOC2 or MAOA.
- 3,4-Dihydroxyphenylacetaldehyde + H+ + NADPH => 3,4-Dihydroxyphenylethanol + NADP+ in the cytosol. 3, 4-Dihydroxyphenylethanol:NADP+ Reductase, encoded by AKR1A1.
- 3,4-Dihydroxyphenylacetaldehyde + H2O + NAD+ => 3-4-Dihydroxyphenylacetate + 2 H+ + NADH in the cytosol. Aldehyde dehydrogenase  3 4 dihydroxyphenylacetaldehyde  NAD (EC 1.2.1.5, 1.2.1.29, 1.2.1.3), encoded by ALDH3A1 or ALDH3B2 or ALDH1A3 or ALDH3B1.
- 3-4-Dihydroxyphenylacetate + S-Adenosyl-L-methionine => S-Adenosyl-L-homocysteine + H+ + Homovanillate in the cytosol. 3,4-Dihydroxyphenylacetate:amet O-methyltransferase (EC 2.1.1.6), encoded by COMT or COMT.
- 3-Methoxy-4-hydroxyphenylacetaldehyde + H2O + NAD+ <=> 2 H+ + Homovanillate + NADH in the cytosol. 3-Methoxy-4-hydroxyphenylacetaldehyde:NAD+ oxidoreductase (EC 1.2.1.5), encoded by ALDH3A1 or ALDH3B1 or ALDH3B2 or ALDH1A3.
- 3,4-Dihydroxyphenylacetaldehyde + H2O + NADP+ <=> 3-4-Dihydroxyphenylacetate + 2 H+ + NADPH in the cytosol. 34DHPLACOX LPAREN NADP RPAREN (EC 1.2.1.5), encoded by ALDH3B2 or ALDH3B1 or ALDH3A1.
- Dopamine + Formaldehyde <=> 6,7-dihydroxy-1,2,3,4-tetrahydroisoquinoline + H2O in the cytosol. RE2130, no gene assigned.
- Dopamine + Pyruvate <=> Salsolinol 1-carboxylate + H2O in the cytosol. RE1919, no gene assigned.
- Salsolinol 1-carboxylate <=> 1,2-dehydrosalsolinol + CO2 + 2 H+ in the cytosol. Aromatic-L-Amino-Acid Decarboxylase, no gene assigned.
- Dopamine + UDP-D-glucuronate => Dopamine-3-O-Glucuronide + H+ + UDP in the cytosol. Dopamine 3-O-Glucuronidation, encoded by (CHPF and CHSY1) or CHSY3 or CSGALNACT2 or CSGALNACT1.
- L-Ascorbate + Dopamine + H+ + O2 => Dehydroascorbate + H2O + Norepinephrine in the cytosol. Dopamine Beta-Monooxygenase, encoded by MOXD1 or DBH.
- Norepinephrine + 3'-Phosphoadenylyl sulfate => H+ + Sulfate derivative of norepinephrine + Adenosine 3',5'-bisphosphate in the cytosol. Norepinephrine Sulfotransferase, encoded by SULT1A3 or SULT1A3 or SULT1A3.
- S-Adenosyl-L-methionine + Norepinephrine => S-Adenosyl-L-homocysteine + H+ + L-Normetanephrine in the cytosol. S-Adenosyl-L-methionine:catechol O-methyltransferase (EC 2.1.1.6), encoded by COMT or COMTD1 or COMT.
- H2O + L-Normetanephrine + O2 => 3-Methoxy-4-hydroxyphenylglycolaldehyde + Hydrogen peroxide + Ammonium in the cytosol. Monoamine oxidase (L-Normetanephrine) (EC 1.4.3.4), encoded by MAOA or MAOB.
- 3-Methoxy-4-hydroxyphenylglycolaldehyde + H2O + NAD+ => 3-Methoxy-4-hydroxymandelate + 2 H+ + NADH in the cytosol. 3-Methoxy-4-hydroxyphenylglycolaldehyde:NAD+ oxidoreductase (EC 1.2.1.5), encoded by ALDH3B2 or ALDH1A3 or ALDH3B1 or ALDH3A1.
- 3-Methoxy-4-hydroxyphenylglycolaldehyde + H2O + NADP+ <=> 3-Methoxy-4-hydroxymandelate + 2 H+ + NADPH in the cytosol. 3-Methoxy-4-hydroxyphenylglycolaldehyde:NADP+ oxidoreductase (EC 1.2.1.5), encoded by ALDH3B2 or ALDH1A3 or ALDH3B1 or ALDH3A1.
- H2O + Norepinephrine + O2 => 3,4-Dihydroxymandelaldehyde + Hydrogen peroxide + Ammonium in the cytosol. 4-[(1R)-2-Amino-1-hydroxyethyl]-1,2-benzenediol:oxygen oxidoreductase(deaminating)(flavin-containing) (EC 1.4.3.4), encoded by MAOA or MAOB.
- 3,4-Dihydroxymandelaldehyde + H2O + NAD+ => 3,4-Dihydroxymandelate + 2 H+ + NADH in the cytosol. 3,4-Dihydroxymandelaldehyde:NAD+ oxidoreductase (EC 1.2.1.5), encoded by ALDH3B1 or ALDH3A1 or ALDH1A3.
- 3,4-Dihydroxymandelaldehyde + H2O + NADP+ <=> 3,4-Dihydroxymandelate + 2 H+ + NADPH in the cytosol. 3,4-Dihydroxymandelaldehyde:NADP+ oxidoreductase (EC 1.2.1.5), encoded by ALDH3B1 or ALDH3B2.
- 3,4-Dihydroxymandelaldehyde + H+ + NADH <=> 3,4-Dihydroxyphenylethyleneglycol + NAD+ in the cytosol. 3,4-Dihydroxyphenylethyleneglycol NAD+ oxidoreductase (EC 1.1.1.1), encoded by ADH6 or ADH4 or (ADH1B and ADH1A) or ADH7 or (ADH1C and ADH1A) or ADH5 or ADHFE1 or (ADH1B and ADH1C).
- S-Adenosyl-L-methionine + Norepinephrine => Adrenaline + S-Adenosyl-L-homocysteine + H+ in the cytosol. Noradrenaline N-methyltransferase (EC 2.1.1.28), encoded by PNMT.
- Adrenaline + S-Adenosyl-L-methionine => S-Adenosyl-L-homocysteine + H+ + Metanephrine in the cytosol. S-Adenosyl-L-methionine:catechol O-methyltransferase (EC 2.1.1.6), encoded by COMTD1.
- Adrenaline + H2O + O2 => 3,4-Dihydroxymandelaldehyde + Hydrogen peroxide + Methylamine in the cytosol. 4-[(1R)-1-Hydroxy-2-(methylamino)ethyl]-1,2-benzenediol:oxygen oxidoreductase(deaminating)(flavin-containing) (EC 1.4.3.4), encoded by MAOA or MAOB.
- H2O + Methylamine + O2 => Formaldehyde + Hydrogen peroxide + Ammonium in the cytosol. Methylamine:oxygen oxidoreductase (deaminating) (copper-containing) (EC 1.4.3.21, 1.4.3.6), encoded by AOC3 or AOC1 or AOC2 or AOC2.
- Formaldehyde + Reduced glutathione + NAD+ <=> S-Formylglutathione + H+ + NADH in the cytosol. Formaldehyde dehydrogenase (EC 1.1.1.284, 1.2.1.1), encoded by ADH5.
- S-Formylglutathione + H2O => Formate + Reduced glutathione + H+ in the cytosol. S-Formylglutathione hydralase (EC 3.1.2.12), encoded by ESD.
- Dopamine o-quinone + Reduced glutathione <=> 5-S-glutathionyl-dopamine in the cytosol. Glutathione Transferase, no gene assigned.
- L-dopaquinone + Reduced glutathione <=> 5-S-glutathionyl-L-DOPA in the cytosol. Glutathione Transferase, no gene assigned.
- 2,3-Dihydro-1H-Indole-5,6-Dione + Reduced glutathione <=> 4-S-Glutathionyl-5,6-Dihydroxyindoline in the cytosol. 2, 3-Dihydro-1H-Indole-5, 6-Dione Glutathione Conjugation, encoded by GSTM2.
- S-Adenosyl-L-methionine + Dopamine => 3-Methoxytyramine + S-Adenosyl-L-homocysteine + H+ in the cytosol. Dopamine:amet O-methyltransferase (EC 2.1.1.6), encoded by COMT or COMT.
- 3-Methoxytyramine + H2O + O2 => 3-Methoxy-4-hydroxyphenylacetaldehyde + Hydrogen peroxide + Ammonium in the cytosol. 3-Methoxytyramine:oxygen oxidoreductase (deaminating) (EC 1.4.3.4), encoded by MAOA or MAOB.
- 3-Methoxytyramine + Acetaldehyde <=> N-methylsalsolinol + H2O in the cytosol. RE1925, no gene assigned.
- Dopamine + 3'-Phosphoadenylyl sulfate => Dopamine 3-O-sulfate + H+ + Adenosine 3',5'-bisphosphate in the cytosol. Dopamine Sulfotransferase (EC 2.8.2.1), encoded by SULT1A2 or SULT1A1 or SULT1A2 or SULT1A3 or SULT1A1 or SULT1A3 or SULT1A1 or SULT1A1 or SULT1A3 or SULT1A1.
- Acetaldehyde + Dopamine <=> (-)-Salsolinol + H2O in the cytosol. RE1918, no gene assigned.
- (-)-Salsolinol + S-Adenosyl-L-methionine => N-methylsalsolinol + S-Adenosyl-L-homocysteine + H+ in the cytosol. Catechol O-Methyltransferase, no gene assigned.
- Dopamine + 3'-Phosphoadenylyl sulfate => Dopamine 4-O-Sulphate + H+ + Adenosine 3',5'-bisphosphate in the cytosol. Dopamine 4-O-Sulfotransferase, encoded by SULT1A1 or SULT1A3 or SULT1A1 or SULT1A3 or SULT1A1 or SULT1A1 or SULT1A3 or SULT1A1.
- Dopamine + UDP-D-glucuronate => Dopamine-4-O-Glucuronide + H+ + UDP in the cytosol. Dopamine 4-O-Glucuronidation, encoded by (CHPF and CHSY1) or CHSY3 or CSGALNACT2 or CSGALNACT1.
- 2 Dopamine + O2 => 2 Dopamine o-quinone + 2 H2O in the cytosol. Tyrosinase: Dopamine Oxidation, encoded by TYR.
- Dopamine o-quinone => Leukoaminochrome + H+ in the cytosol. Dopamine O-Quinone Cyclization, no gene assigned.
- Leukoaminochrome + O2 => 2,3-Dihydro-1H-Indole-5,6-Dione + Hydrogen peroxide in the cytosol. Leukoaminochrome Autoxidation, no gene assigned.
- 2,3-Dihydro-1H-Indole-5,6-Dione + H+ + NADPH => Leukoaminochrome + NADP+ in the cytosol. Dt-Diaphorase: NADP Quinone Oxireductase, encoded by NQO1.
- 2,3-Dihydro-1H-Indole-5,6-Dione + H+ + NADH => Leukoaminochrome + NAD+ in the cytosol. Dt-Diaphorase: NAD Quinone Oxireductase, encoded by NQO1.
- 2,3-Dihydro-1H-Indole-5,6-Dione <=> Dopaminochrome in the cytosol. 2, 3-Dihydro-1H-Indole-5, 6-Dione Tautomerization, no gene assigned.
- 2 Dopaminochrome + O2 => 2 H2O + 2 Indole-5,6-Quinone in the cytosol. Tyrosinase: 5, 6-Dihydroxyindole Oxygen Oxidoreductase, encoded by TYR.
- Dopamine o-quinone + L-Cysteine => 5-S-Cysteinyldopamine in the cytosol. Dopamine-O-Quinone Cysteine Addition, no gene assigned.
- Dopamine o-quinone + Hydrogen peroxide => 6-Hydroxydopamine-Quinone + H2O in the cytosol. Dopamine-O-Quinone Oxidase, no gene assigned.
- Dopamine + Hydrogen peroxide => Dopamine o-quinone + 2 H2O in the cytosol. Peroxidase, encoded by TPO or PRDX6.
- 2 3,4-Dihydroxy-L-phenylalanine + O2 => 2 L-dopaquinone + 2 H2O in the cytosol. Tyrosine:dopa oxidase (dopaquinone producing 2) (EC 1.14.18.1), encoded by TYR.
- L-dopaquinone <=> 2-Carboxy-2,3-dihydro-5,6-dihydroxyindole + H+ in the cytosol. Dopaquinone isomerase 1, no gene assigned.
- 2 2-Carboxy-2,3-dihydro-5,6-dihydroxyindole + O2 => 2 L-Dopachrome + 2 H2O in the cytosol. L-dopachrome isomerase 1, encoded by TYR.
- L-Dopachrome <=> 5,6-Dihydroxyindole-2-carboxylate in the cytosol. Dopachrome tautomerase (EC 5.3.3.12), encoded by DCT.
- 5,6-Dihydroxyindole-2-carboxylate => Melanin c in the cytosol. TYRASE, encoded by TYRP1.
- 5,6-Dihydroxyindole-2-carboxylate + O2 => 5,6-indolequinone-2-carboxylate + Hydrogen peroxide in the cytosol. Tyrosinase, no gene assigned.
- L-Dopachrome + H+ + NADH <=> 2-Carboxy-2,3-dihydro-5,6-dihydroxyindole + NAD+ in the cytosol. RE3198, no gene assigned.
- L-Dopachrome + H+ => Dopaminochrome + CO2 in the cytosol. L-Dopachrome Decarboxylation, no gene assigned.
- L-Cysteine + L-dopaquinone <=> 5-S-Cysteinyldopa in the cytosol. RE1915C, no gene assigned.
- 3'-monoiodo-L-thyronine 4'-O-sulfate + H2O <=> 3'-monoiodo-L-thyronine + H+ + Sulfate in the cytosol. Steryl-Sulfatase, no gene assigned.
- 3,3'-diiodo-L-thyronine 4'-O-sulfate + H2O <=> 3,3'-diiodo-L-thyronine + H+ + Sulfate in the cytosol. Steryl-Sulfatase, no gene assigned.
- 3,3'-diiodo-L-thyronine + 3'-Phosphoadenylyl sulfate => 3,3'-diiodo-L-thyronine 4'-O-sulfate + H+ + Adenosine 3',5'-bisphosphate in the cytosol. RE0912, encoded by SULT4A1 or SULT1A3.
- 3,5-Diiodo-L-Thyronine 4-O-Sulfate + H2O <=> 3',5'-diiodo-L-thyronine + H+ + Sulfate in the cytosol. Steryl-Sulfatase, no gene assigned.
- 5-S-glutathionyl-L-DOPA + H2O <=> 5-S-Cysteinylglycine Dopa + L-Glutamate in the extracellular space. Gamma-Glutamyltransferase, encoded by GGT5.
- 5-S-Cysteinylglycine Dopa + H2O => 5-S-Cysteinyldopa + Glycine in the extracellular space. Cysteinylglycine Dipeptidase, no gene assigned.
- H+ + NADPH + O2 + Phenethylamine => H2O + NADP+ + Tyramine in the cytosol. Formation of Tyraminium, no gene assigned.
- H2O + O2 + Tyramine => 4-Hydroxyphenylacetaldehyde + Hydrogen peroxide + Ammonium in the cytosol. Tyramine:oxygen oxidoreductase(deaminating)(flavin-containing) (cytosol) (EC 1.4.3.4, 1.4.3.22, 1.4.9.2, 1.4.3.21, 1.4.99.4), encoded by MAOA or MAOB.
- 4-Hydroxyphenylacetaldehyde + H2O + NADP+ <=> 4-Hydroxyphenylacetate + 2 H+ + NADPH in the cytosol. 4HOXPACDOX LPAREN NADP RPAREN (EC 1.2.1.5), encoded by ALDH3B2 or ALDH1A3 or ALDH3B1 or ALDH3A1.
- H+ + NADPH + O2 + Tyramine => Dopamine + H2O + NADP+ in the cytosol. Formation of Dopamine, no gene assigned.
- 3'-Phosphoadenylyl sulfate + Tyramine => H+ + Adenosine 3',5'-bisphosphate + Tyramine O-sulfate in the cytosol. Tyramine Sulfotransferase, encoded by SULT1A3 or SULT1A3 or SULT1A1 or SULT1A1 or SULT1A1 or SULT1A3 or SULT1A1 or SULT1A1.
- O2 + Tetrahydrobiopterin + L-Tyrosine => 3,4-Dihydroxy-L-phenylalanine + Tetrahydrobiopterin-4a-carbinolamine in the cytosol. Tyrosine 3-monooxygenase, encoded by TH or TH or TH.
- H+ + L-Tyrosine => CO2 + Tyramine in the cytosol. L-Tyrosine carboxy-lyase (EC 4.1.1.25, 4.1.1.28), encoded by DDC.
- 3-(4-Hydroxyphenyl)pyruvate + L-Glutamate <=> 2-Oxoglutarate + L-Tyrosine in the mitochondria. Tyrosine transaminase  irreversible  mitochondrial (EC 2.6.1.57, 2.6.1.5, 2.6.1.9, 2.6.1.1), encoded by TAT or GOT2.
- Acetyl-CoA + L-Tyrosine => N-Acetyl-Tyrosine + CoA + H+ in the mitochondria. Acetylation of Tyrosine, no gene assigned.
- 3-O-methyldopa + Acetyl-CoA => CoA + H+ + N-Acetylvanilalanine in the mitochondria. Acetylation of 3-Methoxy-Tyrosine, no gene assigned.
- 3-Iodo-L-tyrosine + Iodine c => 3,5-Diiodo-L-tyrosine + H+ + I c in the cytosol. Iodide:hydrogen-peroxide oxidoreductase 2 (EC 1.11.1.8), encoded by TPO or TPO or TPO or TPO or TPO.
- 3,5-Diiodo-L-tyrosine + 3-Iodo-L-tyrosine + Hydrogen peroxide => 2-Aminoacrylate + 2 H2O + Triiodothyronine in the cytosol. Iodide:hydrogen-peroxide oxidoreductase 3 (EC 1.11.1.8), encoded by TPO or TPO or TPO or TPO or TPO.
- 3'-Phosphoadenylyl sulfate + Triiodothyronine => H+ + Adenosine 3',5'-bisphosphate + Triiodothyronine sulfate in the cytosol. Triiodothyronine Sulfotransferase (EC 2.8.2.1), encoded by SULT1A1 or SULT1A1 or SULT1A1 or SULT1A1 or SULT1A1 or SULT1A3.
- 2 3,5-Diiodo-L-tyrosine + Hydrogen peroxide => 2-Aminoacrylate + 2 H2O + L-Thyroxine in the cytosol. Iodide:hydrogen-peroxide oxidoreductase 4 (EC 1.11.1.8), encoded by TPO or TPO or TPO or TPO or TPO.
- Hydrogen peroxide + 2 H+ + 2 I c => 2 H2O + Iodine c in the cytosol. Thyroid peroxidase (EC 1.11.1.8), encoded by TPO or TPO or TPO or TPO or TPO.
- Iodine c + L-Tyrosine => 3-Iodo-L-tyrosine + H+ + I c in the cytosol. Iodide:hydrogen-peroxide oxidoreductase (EC 1.11.1.8), encoded by TPO or TPO or TPO or TPO or TPO.

Genes: ALDH3B1, ALDH3A1, ALDH1A3, MAOA, MAOB, AOC3, AOC1, AOC2, ALDH3B2, ADH5, FAH, DUOX1, DUOX2, TPO, GSTZ1, SULT1A3, COMT, COMTD1, ESD, SULT1A1, TYRP1, TYR, SULT4A1, CHPF, CHSY1, CHSY3, CSGALNACT2, CSGALNACT1, AKR1A1, GGT5, ADH6, ADH4, ADH1B, ADH1A, ADH7, ADH1C, ADHFE1, HPD, DDC, DCT, MOXD1, DBH, SULT1A2, GOT1, TAT, NQO1, GSTM2, HGD, PNMT, TH, GOT2, PRDX6, GPT, GPT2